NAM2 (SGD:S000004374)
Organism: Saccharomyces cerevisiae S288C
Type: Gene Ontology causal activity model

Annotated activities:
- NAM2 has leucine-tRNA ligase activity [PMID 1990003]
- NAM2 acts in Group I intron splicing [PMID 12486008, PMID 2277640]
- NAM2 acts in mitochondrial translation [PMID 16777356]
- NAM2 has pre-mRNA intronic binding; input COB [PMID 11142386]
- NAM2 has zinc ion binding [PMID 30358795]
Other statements:
- NAM2 (located in mitochondrion) [PMID 14576278]
- NAM2 (located in mitochondrion) [PMID 16823961]
- NAM2 (located in mitochondrion) [PMID 1990003]
- NAM2 (located in mitochondrion) [PMID 24769239]